Pathway figure: B cell-T cell interplay in immune regulation: A focus on follicular regulatory T and regulatory B cell functions
Paper: B cell-T cell interplay in immune regulation: A focus on follicular regulatory T and regulatory B cell functions. Diaoyi Tan, et al. Front Cell Dev Biol. 2022;10:991840. PMC9537379, F5
Text mining of the figure suggests these Homo sapiens genes: IL12RB2, EBI3, STAT3, STAT1, GRAP, CD80, CD28

Caption: Mechanism of inducing regulatory T cells by regulatory B cells. Bregs promote development of Tregs via both cell: cell contact with CD4+ T cells and the secretion of immunomodulatory cytokines. IL-35 promotes the differentiation of Bregs through stimulating STAT1/STAT3 via binding pairing of IL-35 receptor IL-12p35 and Ebi3 or binding subunit IL-12p35 and Ebi3 alone. Bregs themselves can produce IL-35 and promote Tregs in an IL-35-mediated manner. IL-35 receptor in Treg, which is composed of an IL-12Rβ2/gp130 heterodimer, is activated to induce STAT1-and STAT4-signaling to benefit Tregs. Besides, Bregs can also secret other immunoregulatory cytokines, in particular IL-10 together with TGF-β, to regulate Treg. Additionally, co-stimulatory molecules CD80/CD86 are also critical for Bregs to promote development of Tregs. Breg can generate PD-L1 due to the MAPK/NF-κB pathway by LMP1 and advance the growth of Tregs via PD-L1/PD-1 signaling.
